Relations of Homo sapiens gamma-aminobutyric acid zwitterion in HumanCyc, through Pathway Commons
These relations were computed from reaction records, so a cited paper may support only one of the underlying steps.

gamma-aminobutyric acid zwitterion is produced from 4-ammoniobutanal.